MNXR119783: 1-acylglycerol-3-phosphate O-acyltransferase

Reaction: 2 H(+) + O-(S-hexadecanoylpantetheine-4'-phosphoryl)-L-serine residue + 1-octadecanoyl-sn-glycero-3-phosphate = (2R)-2-(Palmitoyloxy)-3-(phosphonooxy)propyl stearate + a soluble [acyl-carrier protein]
Mass and charge balanced.
Compounds:
- H(+) (MNXM1; mnx:PROTON), H, charge 1, SMILES [H+]
- O-(S-hexadecanoylpantetheine-4'-phosphoryl)-L-serine residue (MNXM728537; chebi:78483), C30H55N3O9PS*2, charge -1, SMILES [*]N[C@@H](COP(=O)([O-])OCC(C)(C)[C@@H](O)C(=O)NCCC(=O)NCCSC(=O)CCCCCCCCCCCCCCC)C([*])=O
- 1-octadecanoyl-sn-glycero-3-phosphate (MNXM734212; chebi:74565), C21H41O7P, charge -2, SMILES CCCCCCCCCCCCCCCCCC(=O)OC[C@@H](O)COP(=O)([O-])[O-]
- (2R)-2-(Palmitoyloxy)-3-(phosphonooxy)propyl stearate (MNXM66630; chebi:176708), C37H73O8P, charge 0, SMILES CCCCCCCCCCCCCCCCCC(=O)OC[C@H](COP(=O)(O)O)OC(=O)CCCCCCCCCCCCCCC
- a soluble [acyl-carrier protein] (MNXM740695; metacycM:ACP), C14H25N3O8PS*2, charge -1, SMILES [*]N[C@@H](COP(=O)([O-])OCC(C)(C)[C@@H](O)C(=O)NCCC(=O)NCCS)C([*])=O
EC numbers: 2.3.1.51 (1-acylglycerol-3-phosphate O-acyltransferase)

The same reaction in each source database:
- MetaCyc RXN-16025: a palmitoyl-[acp] + 1-stearoyl-sn-glycerol 3-phosphate => 1-stearoyl-2-palmitoyl-sn-glycerol 3-phosphate + a soluble [acyl-carrier protein]
